MNXR110805: R07097

Reaction: 2-(S-Glutathionyl)acetyl chloride + H2O = 2-S-Glutathionyl acetate
Not balanced or not checked.
Compounds:
- 2-(S-Glutathionyl)acetyl chloride (MNXM1103437; chebi:34253), C12H18ClN3O7S, charge 0, SMILES N[C@@H](CCC(=O)N[C@@H](CSCC(=O)Cl)C(=O)NCC(=O)O)C(=O)O
- H2O (WATER; mnx:WATER), H2O, charge 0, SMILES [H]O[H]
- 2-S-Glutathionyl acetate (MNXM5771; chebi:34302), C12H19N3O8S, charge 0, SMILES N[C@@H](CCC(=O)N[C@@H](CSCC(=O)O)C(=O)NCC(=O)O)C(=O)O

The same reaction in each source database:
- KEGG R07097: 2-(S-Glutathionyl)acetyl chloride + H2O <=> 2-S-Glutathionyl acetate
- ModelSEED rxn07183 (R07097): H2O + 2-(S-Glutathionyl)acetyl chloride = 2-S-Glutathionyl acetate
